Left side:
- ethylamine [ethylaminium]: CHEBI:566789; formula C2H8N, charge 1; SMILES CC[NH3+]
- NAD(+) [NAD(1−)]: CHEBI:57540; formula C21H26N7O14P2, charge -1; SMILES NC(=O)c1ccc[n+]([C@@H]2O[C@H](COP(=O)([O-])OP(=O)([O-])OC[C@H]3O[C@@H](n4cnc5c(N)ncnc54)[C@H](O)[C@@H]3O)[C@@H](O)[C@H]2O)c1
- H2O [water]: CHEBI:15377; formula H2O, charge 0; SMILES O
Right side:
- acetaldehyde: CHEBI:15343; formula C2H4O, charge 0; SMILES CC=O
- NH4(+) [ammonium]: CHEBI:28938; formula H4N, charge 1; SMILES [NH4+]
- NADH [NADH(2−)]: CHEBI:57945; formula C21H27N7O14P2, charge -2; SMILES NC(=O)C1=CN([C@@H]2O[C@H](COP(=O)([O-])OP(=O)([O-])OC[C@H]3O[C@@H](n4cnc5c(N)ncnc54)[C@H](O)[C@@H]3O)[C@@H](O)[C@H]2O)C=CC1
- H(+) [hydron]: CHEBI:15378; formula H, charge 1; SMILES [H+]
Reaction SMILES (left to right): CC[NH3+].NC(=O)C1=CC=C[N+]([C@@H]2O[C@H](COP(=O)([O-])OP(=O)([O-])OC[C@H]3O[C@@H](N4C=NC5=C4N=CN=C5N)[C@H](O)[C@@H]3O)[C@@H](O)[C@H]2O)=C1.[H]O[H]>>[H]C(C)=O.[H][N+]([H])([H])[H].NC(=O)C1=CN([C@@H]2O[C@H](COP(=O)([O-])OP(=O)([O-])OC[C@H]3O[C@@H](N4C=NC5=C4N=CN=C5N)[C@H](O)[C@@H]3O)[C@@H](O)[C@H]2O)C=CC1.[H+]
Status: approved, chemically balanced.

Enzymes curated in Swiss-Prot (1 proteins, 1 organisms):
- Streptomyces virginiae (Streptomyces cinnamonensis): ADK75_29445, Amine dehydrogenase (A0A0L8M630; experimental)

These participants make up RHEA:76835: ethylamine + NAD(+) + H2O = acetaldehyde + NH4(+) + NADH + H(+)
Comment: Published in: Itoh, N., Yachi, C. and Kudome, T. Determining a novel NAD+-dependent amine dehydrogenase with a broad substrate range from Streptomyces virginiae IFO 12827: purification and characterization. Journal of Molecular Catalysis B: Enzymatic 10 (2000) 281–290. DOI:10.1016/S1381-1177(00)00111-9
